Pathway: protein glycosylation
Organism: Parastagonospora nodorum (strain SN15 / ATCC MYA-4574 / FGSC 10173) (Glume blotch fungus) (Phaeosphaeria nodorum)

Class: Protein modification

Member: Dol-P-Man:Man(5)GlcNAc(2)-PP-Dol alpha-1,3-mannosyltransferase, gene ALG3, UniProt Q0TVF9, EC 2.4.1.258
  an alpha-D-Man-(1->2)-alpha-D-Man-(1->2)-alpha-D-Man-(1->3)-[alpha-D-Man-(1->6)]-beta-D-Man-(1->4)-beta-D-GlcNAc-(1->4)-alpha-D-GlcNAc-diphospho-di-trans,poly-cis-dolichol + a di-trans,poly-cis-dolichyl beta-D-mannosyl phosphate => an alpha-D-Man-(1->2)-alpha-D-Man-(1->2)-alpha-D-Man-(1->3)-[alpha-D-Man-(1->3)-alpha-D-Man-(1->6)]-beta-D-Man-(1->4)-beta-D-GlcNAc-(1->4)-alpha-D-GlcNAc-diphospho-di-trans,poly-cis-dolichol + a di-trans,poly-cis-dolichyl phosphate + H(+) [RHEA:29527]
  Location: Endoplasmic reticulum membrane; Multi-pass membrane protein
  Function: Dol-P-Man:Man(5)GlcNAc(2)-PP-Dol alpha-1,3-mannosyltransferase that operates in the biosynthetic pathway of dolichol-linked oligosaccharides, the glycan precursors employed in protein asparagine (N)-glycosylation. The assembly of dolichol-linked oligosaccharides begins on the cytosolic side of the endoplasmic reticulum membrane and finishes in its lumen. The sequential addition of sugars to dolichol pyrophosphate produces dolichol-linked oligosaccharides containing fourteen sugars, including two GlcNAcs, nine mannoses and three glucoses. Once assembled, the oligosaccharide is transferred from the lipid to nascent proteins by oligosaccharyltransferases. In the lumen of the endoplasmic reticulum, adds the first dolichyl beta-D-mannosyl phosphate derived mannose in an alpha-1,3 linkage to Man(5)GlcNAc(2)-PP-dolichol to produce Man(6)GlcNAc(2)-PP-dolichol.
  Evidence for the pathway: by similarity
